Pantothenate and CoA biosynthesis in Acinetobacter baumannii AB5075
Subsystem of Curated model of A. baumannii AB5075 (BioModels MODEL2406250009), a genome-scale metabolic model of Acinetobacter baumannii AB5075. It holds 10 reactions and 9 genes.
The model assigns no subsystems; reactions are grouped by the KEGG pathway of their KEGG reaction, so a group may be only a fragment of its pathway.

1. Aspartate 1-decarboxylase, EC 4.1.1.15, 4.1.1.11
   L-Aspartate + H+ => Beta-Alanine + CO2  (cytosol)
   Genes: ABUW_1110 or ABUW_3100

2. Pantothenate synthase, EC 6.3.2.1
   Beta-Alanine + ATP + (R)-Pantoate => AMP + H+ + (R)-Pantothenate + Diphosphate  (cytosol)
   Genes: ABUW_3295

3. Pantothenate kinase, EC 2.7.1.33
   ATP + (R)-Pantothenate => D-4'-Phosphopantothenate + ADP + H+  (cytosol)
   Genes: ABUW_3133

4. Phosphopantothenate-cysteine ligase, EC 6.3.2.5
   D-4'-Phosphopantothenate + CTP + L-Cysteine => N-((R)-4-Phosphopantothenoyl)-L-cysteine + CMP + H+ + Diphosphate  (cytosol)
   Genes: ABUW_0529

5. Phosphopantothenoylcysteine decarboxylase, EC 4.1.1.36
   N-((R)-4-Phosphopantothenoyl)-L-cysteine + H+ => CO2 + Pantetheine 4'-phosphate  (cytosol)
   Genes: ABUW_0529

6. Pantetheine-phosphate adenylyltransferase, EC 2.7.7.3
   ATP + H+ + Pantetheine 4'-phosphate => Dephospho-CoA + Diphosphate  (cytosol)
   Genes: ABUW_3082

7. Dephospho-CoA kinase, EC 2.7.1.24
   ATP + Dephospho-CoA => ADP + Coenzyme A + H+  (cytosol)
   Genes: ABUW_3552

8. Valine transaminase, EC 2.6.1.6, 2.6.1.42
   2-Oxoglutarate + L-Valine <=> 3-Methyl-2-oxobutanoate + L-Glutamate  (cytosol)
   Genes: ABUW_0587

9. 3-methyl-2-oxobutanoate hydroxymethyltransferase, EC 2.1.2.11
   3-Methyl-2-oxobutanoate + H2O + 5,10-Methylenetetrahydrofolate => 2-Dehydropantoate + 5,6,7,8-Tetrahydrofolate  (cytosol)
   Genes: ABUW_3296

10. 2-dehydropantoate 2-reductase, EC 1.1.1.169
   2-Dehydropantoate + H+ + Nicotinamide adenine dinucleotide phosphate - reduced => Nicotinamide adenine dinucleotide phosphate + (R)-Pantoate  (cytosol)

Genes: ABUW_1110, ABUW_3100, ABUW_3552, ABUW_3296, ABUW_3295, ABUW_3133, ABUW_0529, ABUW_3082, ABUW_0587